Mangifera indica (Mango): A Promising Medicinal Plant for Breast Cancer Therapy and Understanding Its Potential Mechanisms of Action
Mangifera indica (Mango): A Promising Medicinal Plant for Breast Cancer Therapy and Understanding Its Potential Mechanisms of Action. Kah Min Yap, et al. Breast Cancer (Dove Med Press). 2021;13:471-503. PMC8448164, F3

Suppression of PI3K/AKT/mTOR pathway by M. indica extracts and phytochemicals via reduction of pathway components’ mRNA, total protein and phosphorylated protein levels.

Possible Homo sapiens genes, matched automatically to the figure's text: MTOR, TSC2, TSC1, IGF1R, BAD, ERBB2, EGFR, ERBB3, PDK1
